Gut-brain axis in HE
The Role of Intestinal Bacteria and Gut–Brain Axis in Hepatic Encephalopathy. Zefeng Chen, et al. Front Cell Infect Microbiol. 2020;10:595759. PMC7859631, F1

The gut-brain axis in HE. The homeostasis of intestinal microbiota is affected in severe hepatic disease and portal shunt disease. Gut-origin substances are delivered to the brain through the immune, humoral and vagus nerve pathway (; ). Chronic intestinal inflammation and “leaky gut” promote gut microbiota metabolite and bacterial translocation into the circulatory system leading to systemic inflammation and body metabolic disorders (). The brain microenvironment loses stability, followed by BBB dysfunction. Moreover, multiple factors disturb the CNS function, including changes in brain structure, neurotransmitters, and other substance concentrations, leading to cognitive impairments in HE (; ; ; ; ).
